Automatic matches of the figure's words to Homo sapiens gene names (unchecked): TERT, RAD51, TERC, GAR1, DKC1, NHP2, NOP10, ATM, SIRT1, GART
Automatic matches of the figure's words to Mus musculus gene names (unchecked): Tert, Rad51, Terc, Gar1, cab, Dkc1, Nhp2, Nop10, Atm, Sirt1, Gart

Caption: Telomere maintenance in cancer cells. Schematic images of (A) the telomerase complex and (B) pathways associated with telomerase and ALT in cancer cells. Cancer cells overcome telomere shortening by telomere maintenance mechanisms such as telomerase and ALT. In the telomerase complex, the telomerase RNA component TERC has the H/ACA motif and recruits the H/ACA proteins to stabilize the complex. In ALT, telomere lengthening is mediated by the HR-based DNA repair machinery. Molecules in the telomere maintenance also show the mitochondrial functions. In addition, cytosolic dsDNA fractions known as ECTR, which are produced from ALT, trigger the cGAS-STING pathway.
Paper: Telomere Maintenance and the cGAS-STING Pathway in Cancer. Hiroshi Ebata, et al. Cells. 2022 Jun;11(12):1958. PMC9221635, F2
Pathway figure: Telomere Maintenance and the cGAS-STING Pathway in Cancer
